TBK1 activates the mTORC2 signaling by mediating phosphorylation of MTOR (Human).
GO-CAM causal activity model. Organism: Homo sapiens.
Gene products: AKT1, MTOR, PDPK1, TBK1

Activities in causal order:
1. protein serine/threonine kinase activity, enabled by TBK1 [sequence similarity: GO_REF:0000024]
   input: MTOR [GO_REF:0000024]
   part of: positive regulation of TORC2 signaling [GO_REF:0000024]
   directly positively regulates (+) step 2 (MTOR protein serine/threonine kinase activity) [sequence similarity: GO_REF:0000024]

2. protein serine/threonine kinase activity, enabled by MTOR [direct assay: PMID 29424687]
   input: AKT1 [PMID 29424687]
   occurs in: plasma membrane [PMID 21867682]
   part of: TORC2 signaling [PMID 29424687]
   provides input for step 3 (PDPK1 protein serine/threonine kinase activity) [direct assay: PMID 29424687]

3. protein serine/threonine kinase activity, enabled by PDPK1 [direct assay: PMID 9094314]
   input: AKT1 [PMID 9094314]
   part of: positive regulation of phosphatidylinositol 3-kinase/protein kinase B signal transduction [PMID 9094314]
   directly positively regulates (+) step 4 (AKT1 protein serine/threonine kinase activity) [direct assay: PMID 9094314]

4. protein serine/threonine kinase activity, enabled by AKT1 [direct assay: PMID 16139227]
   part of: phosphatidylinositol 3-kinase/protein kinase B signal transduction [PMID 28147277]